archaeosine biosynthesis I

2 reactions in ModelSEED biochemistry, ordered through shared intermediates.

1. tRNA-guanine transglycosylase (rxn22465): 7-Cyano-7-deazaguanine + Guanine15-in-tRNA-with-GUN-anticodon <=> Guanine + tRNA-PreQ0. EC 2.4.2.-, 2.4.2.48
2. archaeosine synthase (rxn22466): H2O + L-Glutamine + tRNA-PreQ0 <=> L-Glutamate + tRNA-archaeosine. EC 2.6.1.-, 2.6.1.97

Classes: Nucleic Acid Processing; Macromolecule Modification